iYali: Reactions with no subsystem (part 3 of 5)
Organism: Yarrowia lipolytica
657 reactions and 181 genes.

239. 3-methyl-2-oxopentanoate transport (y001596)
   (S)-3-methyl-2-oxopentanoate [cytoplasm] <-> (S)-3-methyl-2-oxopentanoate [mitochondrion]
   Note: Modeling reaction required for intercellular transport, gene unknown

240. 3-methylbutanal transport (y001599)
   3-methylbutanal [cytoplasm] <-> 3-methylbutanal [extracellular]
   Note: Modeling reaction required for intercellular transport, gene unknown

241. 3-methylbutanal transport (y001600)
   3-methylbutanal [cytoplasm] <-> 3-methylbutanal [mitochondrion]
   Note: Modeling reaction required for intercellular transport, gene unknown

242. 3-octaprenyl-4-hydroxybenzoate transport (y001601)
   3-hexaprenyl-4-hydroxybenzoic acid [cytoplasm] <-> 3-hexaprenyl-4-hydroxybenzoic acid [mitochondrion]
   Note: Modeling reaction required for intercellular transport, gene unknown

243. 4-hydroxy-2-oxoglutarate transport (y001609)
   4-hydroxy-2-oxoglutarate [cytoplasm] <-> 4-hydroxy-2-oxoglutarate [mitochondrion]
   Note: Modeling reaction required for intercellular transport, gene unknown

244. 4-hydroxy-2-oxoglutarate transport (y001610)
   4-hydroxy-2-oxoglutarate [cytoplasm] <-> 4-hydroxy-2-oxoglutarate [peroxisome]
   Note: Modeling reaction required for intercellular transport, gene unknown

245. 4-hydroxybenzoate transport (y001611)
   4-hydroxybenzoate [cytoplasm] <-> 4-hydroxybenzoate [mitochondrion]
   Note: Modeling reaction required for intercellular transport, gene unknown

246. 7,8-diaminononanoate transport (y001628)
   7,8-diaminononanoate [extracellular] <-> 7,8-diaminononanoate [cytoplasm]
   Note: Modeling reaction required for intercellular transport, gene unknown

247. acetaldehyde transport (y001632)
   acetaldehyde [mitochondrion] <-> acetaldehyde [cytoplasm]
   Note: Modeling reaction required for intercellular transport, gene unknown

248. acetaldehyde transport (y001633)
   acetaldehyde [extracellular] <-> acetaldehyde [cytoplasm]
   Note: Modeling reaction required for intercellular transport, gene unknown

249. acetyl-CoA transport (y001637)
   acetyl-CoA [cytoplasm] <-> acetyl-CoA [nucleus]
   Note: Modeling reaction required for intercellular transport, gene unknown

250. acetylcarnitine transport (y001638)
   O-acetylcarnitine [peroxisome] -> O-acetylcarnitine [cytoplasm]
   Note: Modeling reaction required for intercellular transport, gene unknown

251. ADP transport (y001644)
   ADP [cytoplasm] <-> ADP [nucleus]
   Note: Modeling reaction required for intercellular transport, gene unknown

252. ADP transport (y001645)
   ADP [cytoplasm] <-> ADP [endoplasmic reticulum]
   Note: Modeling reaction required for intercellular transport, gene unknown

253. AMP transport (y001656)
   AMP [nucleus] <-> AMP [cytoplasm]
   Note: Modeling reaction required for intercellular transport, gene unknown

254. ATP diffusion (y001660)
   ATP [cytoplasm] <-> ATP [nucleus]
   Note: Modeling reaction required for intercellular transport, gene unknown

255. ATP transport (y001661)
   ATP [cytoplasm] <-> ATP [endoplasmic reticulum]
   Note: Modeling reaction required for intercellular transport, gene unknown

256. bicarbonate formation (y001664)
   carbon dioxide + H2O <-> bicarbonate + H+  (mitochondrion)
   Note: Manual curation

257. bicarbonate formation (y001665)
   carbon dioxide + H2O <-> bicarbonate + H+  (nucleus)
   Note: Manual curation

258. bicarbonate transport (y001669)
   bicarbonate [cytoplasm] <-> bicarbonate [nucleus]
   Note: Modeling reaction required for intercellular transport, gene unknown

259. bicarbonate formation (y001667)
   carbon dioxide + H2O <-> bicarbonate + H+  (cytoplasm)
   Note: Manual curation

260. bicarbonate formation (y001668)
   carbon dioxide + H2O <-> bicarbonate + H+  (extracellular)
   Note: Manual curation

261. ceramide transport (y001676)
   ceramide-1 (C24) [Golgi] <-> ceramide-1 (C24) [endoplasmic reticulum]
   Note: Modeling reaction required for intercellular transport, gene unknown

262. ceramide-1 hydroxylase (24C) (y000260), EC 1.-.-.-
   ceramide-1 (C24) + H+ + NADPH + oxygen -> ceramide-2' (C24) + H2O + NADP(+)  (endoplasmic reticulum)
   Genes: YALI0F12749g
   Evidence: PMID 18296751, 9368039
   Note: Reaction included due to orthology and bidirectional BLAST with S. cerevisiae gene, added by getModelFromHomology

263. ceramide-2' (sphinganine:n-C24:0OH) transport (y001121)
   ceramide-2' (C24) [endoplasmic reticulum] <-> ceramide-2' (C24) [Golgi]
   Evidence: PMID 12484746
   Note: Modeling reaction required for intercellular transport, gene unknown

264. NADP(+) transport (y001963)
   NADP(+) [cytoplasm] <-> NADP(+) [endoplasmic reticulum]
   Note: Modeling reaction required for intercellular transport, gene unknown

265. ceramide transport (y001677)
   ceramide-2 (C24) [Golgi] <-> ceramide-2 (C24) [endoplasmic reticulum]
   Note: Modeling reaction required for intercellular transport, gene unknown

266. ceramide-3 synthase (24C) (y000267), EC 1.-.-.-
   ceramide-2 (C24) + H+ + NADPH + oxygen -> ceramide-3 (C24) + H2O + NADP(+)  (endoplasmic reticulum)
   Genes: YALI0F12749g
   Evidence: PMID 18296751, 9368039
   Note: Reaction included due to orthology and bidirectional BLAST with S. cerevisiae gene, added by getModelFromHomology

267. ceramide-4 synthase (24C) (y000269), EC 1.-.-.-
   ceramide-3 (C24) + H+ + NADPH + oxygen -> ceramide-4 (C24) + H2O + NADP(+)  (endoplasmic reticulum)
   Genes: YALI0F12749g
   Evidence: PMID 18296751, 9368039
   Note: Reaction included due to orthology and bidirectional BLAST with S. cerevisiae gene, added by getModelFromHomology

268. ceramide transport (y001678)
   ceramide-4 (C24) [Golgi] <-> ceramide-4 (C24) [endoplasmic reticulum]
   Note: Modeling reaction required for intercellular transport, gene unknown

269. ceramide-3 (Phytosphingosine:n-C24:0OH) transport (y001123)
   ceramide-3 (C24) [endoplasmic reticulum] <-> ceramide-3 (C24) [Golgi]
   Evidence: PMID 12484746
   Note: Modeling reaction required for intercellular transport, gene unknown

270. ceramide transport (y001679)
   ceramide-1 (C26) [Golgi] <-> ceramide-1 (C26) [endoplasmic reticulum]
   Note: Modeling reaction required for intercellular transport, gene unknown

271. ceramide-1 hydroxylase (26C) (y000262), EC 1.-.-.-
   ceramide-1 (C26) + H+ + NADPH + oxygen -> ceramide-2' (C26) + H2O + NADP(+)  (endoplasmic reticulum)
   Genes: YALI0F12749g
   Evidence: PMID 18296751, 9368039
   Note: Reaction included due to orthology and bidirectional BLAST with S. cerevisiae gene, added by getModelFromHomology

272. ceramide-2' (sphinganine:n-C26:0OH) transport (y001122)
   ceramide-2' (C26) [endoplasmic reticulum] <-> ceramide-2' (C26) [Golgi]
   Evidence: PMID 12484746
   Note: Modeling reaction required for intercellular transport, gene unknown

273. ceramide transport (y001680)
   ceramide-2 (C26) [Golgi] <-> ceramide-2 (C26) [endoplasmic reticulum]
   Note: Modeling reaction required for intercellular transport, gene unknown

274. ceramide-3 synthase (26C) (y000268), EC 1.-.-.-
   ceramide-2 (C26) + H+ + NADPH + oxygen -> ceramide-3 (C26) + H2O + NADP(+)  (endoplasmic reticulum)
   Genes: YALI0F12749g
   Evidence: PMID 18296751, 9368039
   Note: Reaction included due to orthology and bidirectional BLAST with S. cerevisiae gene, added by getModelFromHomology

275. ceramide-4 synthase (26C) (y000270), EC 1.-.-.-
   ceramide-3 (C26) + H+ + NADPH + oxygen -> ceramide-4 (C26) + H2O + NADP(+)  (endoplasmic reticulum)
   Genes: YALI0F12749g
   Evidence: PMID 18296751, 9368039
   Note: Reaction included due to orthology and bidirectional BLAST with S. cerevisiae gene, added by getModelFromHomology

276. ceramide transport (y001681)
   ceramide-4 (C26) [Golgi] <-> ceramide-4 (C26) [endoplasmic reticulum]
   Note: Modeling reaction required for intercellular transport, gene unknown

277. ceramide-3 (Phytosphingosine:n-C26:0OH) transport (y001124)
   ceramide-3 (C26) [endoplasmic reticulum] <-> ceramide-3 (C26) [Golgi]
   Evidence: PMID 12484746
   Note: Modeling reaction required for intercellular transport, gene unknown

278. citrate transport (y001686)
   citrate [extracellular] <-> citrate [cytoplasm]
   Note: Modeling reaction required for intercellular transport, gene unknown

279. AKG transporter, mitochonrial (y001112)
   2-oxoglutarate [cytoplasm] + citrate [mitochondrion] <-> 2-oxoglutarate [mitochondrion] + citrate [cytoplasm]
   Genes: YALI0B10736g
   Evidence: PMID 20371607
   Note: Reaction included due to orthology and bidirectional BLAST with S. cerevisiae gene, added by getModelFromHomology

280. 2-oxoadipate and 2-oxoglutarate transport (y001099)
   2-oxoadipic acid [mitochondrion] + 2-oxoglutarate [cytoplasm] <-> 2-oxoadipic acid [cytoplasm] + 2-oxoglutarate [mitochondrion]
   Genes: YALI0D02629g
   Evidence: PMID 16844075, 11013234
   Note: Reaction included due to orthology and bidirectional BLAST with S. cerevisiae gene, added by getModelFromHomology

281. oxoglutarate/malate exchange (y002132)
   (S)-malate [cytoplasm] + 2-oxoglutarate [mitochondrion] -> (S)-malate [mitochondrion] + 2-oxoglutarate [cytoplasm]
   Genes: YALI0D02629g
   Evidence: PMID 16844075
   Note: Reaction included due to orthology and bidirectional BLAST with S. cerevisiae gene, added by getModelFromHomology

282. citrate transport (y001126)
   (S)-malate [mitochondrion] + citrate [cytoplasm] <-> (S)-malate [cytoplasm] + citrate [mitochondrion]
   Genes: YALI0F26323g
   Note: Reaction included due to orthology and bidirectional BLAST with S. cerevisiae gene, added by getModelFromHomology

283. malate transport (y001226)
   (S)-malate [cytoplasm] + phosphate [mitochondrion] -> (S)-malate [mitochondrion] + phosphate [cytoplasm]
   Genes: YALI0B03344g
   Note: Reaction included due to orthology and bidirectional BLAST with S. cerevisiae gene, added by getModelFromHomology

284. alpha-ketoglutarate/malate transporter (y001652)
   (S)-malate [extracellular] + 2-oxoglutarate [cytoplasm] <-> (S)-malate [cytoplasm] + 2-oxoglutarate [extracellular]
   Note: Modeling reaction required for intercellular transport, gene unknown

285. L-malate transport (y001901)
   (S)-malate [extracellular] <-> (S)-malate [cytoplasm]
   Genes: YALI0E32901g or YALI0C15488g
   Note: Modeling reaction required for intercellular transport, gene unknown

286. malate/oxaloacetate shuttle (y001930)
   (S)-malate [peroxisome] + oxaloacetate [cytoplasm] <-> (S)-malate [cytoplasm] + oxaloacetate [peroxisome]
   Note: Modeling reaction required for intercellular transport, gene unknown

287. 2-oxoglutarate transport (y001588)
   2-oxoglutarate [extracellular] <-> 2-oxoglutarate [cytoplasm]
   Note: Modeling reaction required for intercellular transport, gene unknown

288. taurine dioxygenase (y001029), EC 1.14.11.-
   2-oxoglutarate + oxygen + taurine -> aminoacetaldehyde + carbon dioxide + H+ + succinate + sulphite  (cytoplasm)
   Genes: YALI0F22825g
   Evidence: PMID 10482536
   Note: Reaction included due to orthology and bidirectional BLAST with S. cerevisiae gene, added by getModelFromHomology

289. succinate transport (y001264)
   phosphate [mitochondrion] + succinate [cytoplasm] -> phosphate [cytoplasm] + succinate [mitochondrion]
   Genes: YALI0C15488g
   Note: Reaction included due to orthology and bidirectional BLAST with S. cerevisiae gene, added by getModelFromHomology

290. succinate-fumarate transport (y001265)
   fumarate [mitochondrion] + succinate [cytoplasm] -> fumarate [cytoplasm] + succinate [mitochondrion]
   Genes: YALI0E34672g
   Evidence: PMID 9395087
   Note: Reaction included due to orthology and bidirectional BLAST with S. cerevisiae gene, added by getModelFromHomology

291. formate transport (y001796)
   fumarate [extracellular] <-> fumarate [cytoplasm]
   Note: Modeling reaction required for intercellular transport, gene unknown

292. succinate transport (y002057)
   succinate [extracellular] <-> succinate [cytoplasm]
   Genes: YALI0C15488g
   Note: Modeling reaction required for intercellular transport, gene unknown

293. sulfite transport (y001267)
   sulphite [cytoplasm] -> sulphite [extracellular]
   Genes: YALI0E24167g
   Evidence: PMID 10870099
   Note: Reaction included due to orthology with S. cerevisiae gene, added by getModelFromHomology

294. 2-oxoglutarate transport (y001587)
   2-oxoglutarate [cytoplasm] <-> 2-oxoglutarate [nucleus]
   Note: Modeling reaction required for intercellular transport, gene unknown

295. AKG transporter, peroxisome (y001647)
   2-oxoglutarate [cytoplasm] <-> 2-oxoglutarate [peroxisome]
   Note: Modeling reaction required for intercellular transport, gene unknown

296. citrate transport (y001127)
   citrate [cytoplasm] + phosphoenolpyruvate [mitochondrion] <-> citrate [mitochondrion] + phosphoenolpyruvate [cytoplasm]
   Genes: YALI0F26323g
   Note: Reaction included due to orthology and bidirectional BLAST with S. cerevisiae gene, added by getModelFromHomology

297. citrate transport (y001128)
   citrate [cytoplasm] + isocitrate [mitochondrion] <-> citrate [mitochondrion] + isocitrate [cytoplasm]
   Genes: YALI0F26323g
   Note: Reaction included due to orthology and bidirectional BLAST with S. cerevisiae gene, added by getModelFromHomology

298. CO2 transport (y001691)
   carbon dioxide [cytoplasm] <-> carbon dioxide [endoplasmic reticulum]
   Note: Modeling reaction required for intercellular transport, gene unknown

299. CO2 transport (y001694)
   carbon dioxide [nucleus] <-> carbon dioxide [cytoplasm]
   Note: Modeling reaction required for intercellular transport, gene unknown

300. CO2 transport (y001695)
   carbon dioxide [cytoplasm] <-> carbon dioxide [peroxisome]
   Note: Modeling reaction required for intercellular transport, gene unknown

301. CO2 transport (y001696)
   carbon dioxide [cytoplasm] <-> carbon dioxide [mitochondrion]
   Note: Modeling reaction required for intercellular transport, gene unknown

302. CO2 transport (y001697)
   carbon dioxide [cytoplasm] <-> carbon dioxide [extracellular]
   Note: Modeling reaction required for intercellular transport, gene unknown

303. coenzyme A transport (y001698)
   coenzyme A [cytoplasm] <-> coenzyme A [endoplasmic reticulum]
   Note: Modeling reaction required for intercellular transport, gene unknown

304. coenzyme A transport (y001699)
   coenzyme A [cytoplasm] <-> coenzyme A [nucleus]
   Note: Modeling reaction required for intercellular transport, gene unknown

305. coenzyme A transport (y001700)
   coenzyme A [peroxisome] <-> coenzyme A [cytoplasm]
   Note: Modeling reaction required for intercellular transport, gene unknown

306. cytidylate kinase (CMP) (y001703)
   ATP + CMP <-> ADP + CDP  (cytoplasm)
   Genes: YALI0F09339g
   Note: Reaction included due to orthology with S. cerevisiae gene

307. CDP transport (y001675)
   CDP [cytoplasm] <-> CDP [nucleus]
   Note: Modeling reaction required for intercellular transport, gene unknown

308. CDP transport, cytoplasm-ER membrane (y003539)
   CDP [cytoplasm] <-> CDP [endoplasmic reticulum membrane]
   Note: Modeling reaction required for intercellular transport, gene unknown

309. cytidylate kinase (dCMP) (y001704)
   ATP + dCMP <-> ADP + dCDP  (cytoplasm)
   Genes: YALI0F09339g
   Note: Reaction included due to orthology with S. cerevisiae gene

310. dCDP transport (y001721)
   dCDP [cytoplasm] <-> dCDP [nucleus]
   Note: Modeling reaction required for intercellular transport, gene unknown

311. D-arabinose transport (y001707)
   D-arabinose [extracellular] <-> D-arabinose [cytoplasm]
   Note: Modeling reaction required for intercellular transport, gene unknown

312. D-arabinose 1-dehydrogenase (NAD) (y000320), EC 1.1.1.116
   D-arabinose + NAD -> D-arabinono-1,4-lactone + H+ + NADH  (cytoplasm)
   Genes: YALI0F30811g
   Evidence: PMID 17097644
   Note: Reaction included due to orthology and bidirectional BLAST with S. cerevisiae gene, added by getModelFromHomology Closed in the default model.

313. D-arabinono-1,4-lactone oxidase (y000319), EC 1.1.3.37
   D-arabinono-1,4-lactone + oxygen <-> dehydro-D-arabinono-1,4-lactone + hydrogen peroxide  (cytoplasm)
   Genes: YALI0A21263g
   Evidence: PMID 10508108
   Note: Reaction included due to orthology and bidirectional BLAST with S. cerevisiae gene, added by getModelFromHomology

314. D-arabinose 1-dehydrogenase (NADP) (y000321), EC 1.1.1.117
   D-arabinose + NADP(+) -> D-arabinono-1,4-lactone + H+ + NADPH  (cytoplasm)
   Genes: YALI0A15906g or YALI0B07117g or YALI0B21780g or YALI0C09119g or YALI0C13508g or YALI0D04092g or YALI0E18348g or YALI0F06974g Closed in the default model.

315. D-erythrose 4-phosphate transport (y001708)
   D-erythrose 4-phosphate [cytoplasm] <-> D-erythrose 4-phosphate [mitochondrion]
   Note: Modeling reaction required for intercellular transport, gene unknown

316. D-sorbitol transport (y001717)
   D-glucitol [extracellular] <-> D-glucitol [cytoplasm]
   Note: Modeling reaction required for intercellular transport, gene unknown

317. D-xylose transport (y001719)
   D-xylose [extracellular] <-> D-xylose [cytoplasm]
   Note: Modeling reaction required for intercellular transport, gene unknown

318. deamino-NAD+ diffusion (y001726)
   deamido-NAD(+) [cytoplasm] <-> deamido-NAD(+) [nucleus]
   Note: Modeling reaction required for intercellular transport, gene unknown

319. deoxycytidine transport (y001731)
   deoxycytidine [extracellular] -> deoxycytidine [cytoplasm]
   Note: Modeling reaction required for intercellular transport, gene unknown

320. deoxyuridine transport (y001735)
   2'-deoxyuridine [extracellular] -> 2'-deoxyuridine [cytoplasm]
   Note: Modeling reaction required for intercellular transport, gene unknown

321. dGDP transport (y001737)
   dGDP [cytoplasm] <-> dGDP [nucleus]
   Note: Modeling reaction required for intercellular transport, gene unknown

322. dihydrofolate transport (y001743)
   dihydrofolic acid [cytoplasm] <-> dihydrofolic acid [mitochondrion]
   Note: Modeling reaction required for intercellular transport, gene unknown

323. dihydropteroate transport (y001745)
   7,8-dihydropteroate [cytoplasm] <-> 7,8-dihydropteroate [mitochondrion]
   Note: Modeling reaction required for intercellular transport, gene unknown

324. dihydroxyacetone phosphate transport (y001746)
   dihydroxyacetone phosphate [mitochondrion] <-> dihydroxyacetone phosphate [cytoplasm]
   Evidence: PMID 22672422
   Note: Modeling reaction required for intercellular transport, gene unknown

325. dihydroxyacetone phosphate transport, cytoplasm-ER membrane (y003535)
   dihydroxyacetone phosphate [cytoplasm] <-> dihydroxyacetone phosphate [endoplasmic reticulum membrane]
   Note: Modeling reaction required for intercellular transport, gene unknown

326. dihydroxyacetone phosphate transport, cytoplasm-lipid particle (y003582)
   dihydroxyacetone phosphate [cytoplasm] <-> dihydroxyacetone phosphate [lipid particle]
   Note: Modeling reaction required for intercellular transport, gene unknown

327. diphosphate transport (y001747)
   diphosphate [cytoplasm] <-> diphosphate [peroxisome]
   Note: Modeling reaction required for intercellular transport, gene unknown

328. dolichol phosphate transport (y001748)
   dolichyl phosphate [cytoplasm] <-> dolichyl phosphate [endoplasmic reticulum]
   Note: Modeling reaction required for intercellular transport, gene unknown

329. dUDP diffusion (y001751)
   dUDP [cytoplasm] <-> dUDP [nucleus]
   Note: Modeling reaction required for intercellular transport, gene unknown

330. dUMP transport (y001752)
   dUMP [cytoplasm] <-> dUMP [nucleus]
   Note: Modeling reaction required for intercellular transport, gene unknown

331. farnesyl diphosphate transport (y001766)
   farnesyl diphosphate [cytoplasm] <-> farnesyl diphosphate [mitochondrion]
   Note: Modeling reaction required for intercellular transport, gene unknown

332. myristate (n-C14:0) transport (y001777)
   myristate [extracellular] <-> myristate [cytoplasm]
   Note: Modeling reaction required for intercellular transport, gene unknown

333. fatty acid transport (y001772)
   myristate [cytoplasm] <-> myristate [peroxisome]
   Note: Modeling reaction required for intercellular transport, gene unknown

334. myristate transport, cytoplasm-ER membrane (y003509)
   myristate [cytoplasm] <-> myristate [endoplasmic reticulum membrane]
   Note: Modeling reaction required for intercellular transport, gene unknown

335. myristate transport, ER membrane-lipid particle (y003682)
   myristate [endoplasmic reticulum membrane] <-> myristate [lipid particle]
   Note: Modeling reaction required for intercellular transport, gene unknown

336. formate transport (y001794)
   formate [mitochondrion] -> formate [cytoplasm]
   Note: Modeling reaction required for intercellular transport, gene unknown

337. formate transport (y001795)
   formate [extracellular] <-> formate [cytoplasm]
   Note: Modeling reaction required for intercellular transport, gene unknown

338. fumarate(2-) exchange (y001798)
   fumarate ->  (extracellular)
   Genes: YALI0E32901g or YALI0C15488g
   Note: Modeling reaction

339. GDP transport (y001801)
   GDP [Golgi] <-> GDP [cytoplasm]
   Note: Modeling reaction required for intercellular transport, gene unknown

340. GDP transport (y001802)
   GDP [cytoplasm] <-> GDP [nucleus]
   Note: Modeling reaction required for intercellular transport, gene unknown

341. glucose transport, vacuolar (y001805)
   D-glucose [cytoplasm] <-> D-glucose [vacuole]
   Note: Modeling reaction required for intercellular transport, gene unknown

342. glycerol-3-phosphate shuttle (y001809)
   glycerol 3-phosphate [cytoplasm] <-> glycerol 3-phosphate [mitochondrion]
   Evidence: PMID 22672422
   Note: Modeling reaction required for intercellular transport, gene unknown

343. glycerol 3-phosphate transport, mitochondrion-mitochondrial membrane (y003958)
   glycerol 3-phosphate [mitochondrion] <-> glycerol 3-phosphate [mitochondrial membrane]
   Note: Modeling reaction required for intercellular transport, gene unknown

344. glycoaldehyde transport (y001813)
   glycolaldehyde [extracellular] <-> glycolaldehyde [cytoplasm]
   Note: Modeling reaction required for intercellular transport, gene unknown

345. glycoaldehyde transport (y001812)
   glycolaldehyde [cytoplasm] <-> glycolaldehyde [mitochondrion]
   Note: Modeling reaction required for intercellular transport, gene unknown

346. glyoxylate transport (y001816)
   glyoxylate [cytoplasm] <-> glyoxylate [extracellular]
   Note: Modeling reaction required for intercellular transport, gene unknown

347. glyoxylate transport (y001817)
   glyoxylate [cytoplasm] <-> glyoxylate [peroxisome]
   Note: Modeling reaction required for intercellular transport, gene unknown

348. guanosine transport (y001823)
   guanosine [extracellular] -> guanosine [cytoplasm]
   Note: Modeling reaction required for intercellular transport, gene unknown

349. H+ diffusion (y001824)
   H+ [extracellular] -> H+ [cytoplasm]
   Note: Modeling reaction required for intercellular transport, gene unknown

350. H+ diffusion (y001825)
   H+ [cytoplasm] <-> H+ [endoplasmic reticulum]
   Note: Modeling reaction required for intercellular transport, gene unknown

351. H+ diffusion (y001826)
   H+ [cytoplasm] <-> H+ [Golgi]
   Note: Modeling reaction required for intercellular transport, gene unknown

352. H+ diffusion (y001827)
   H+ [cytoplasm] <-> H+ [lipid particle]
   Note: Modeling reaction required for intercellular transport, gene unknown

353. H+ diffusion (y001829)
   H+ [cytoplasm] <-> H+ [nucleus]
   Note: Modeling reaction required for intercellular transport, gene unknown

354. H+ diffusion (y001830)
   H+ [cytoplasm] <-> H+ [peroxisome]
   Note: Modeling reaction required for intercellular transport, gene unknown

355. H+ diffusion (y001831)
   H+ [cytoplasm] <-> H+ [vacuole]
   Note: Modeling reaction required for intercellular transport, gene unknown

356. hexadecanoate (n-C16:0) transport (y001835)
   palmitate [extracellular] <-> palmitate [cytoplasm]
   Note: Modeling reaction required for intercellular transport, gene unknown

357. fatty acid transport (y001774)
   palmitate [cytoplasm] <-> palmitate [peroxisome]
   Note: Modeling reaction required for intercellular transport, gene unknown

358. palmitate transport, cytoplasm-ER membrane (y003510)
   palmitate [cytoplasm] <-> palmitate [endoplasmic reticulum membrane]
   Note: Modeling reaction required for intercellular transport, gene unknown

359. hexadecanoate (n-C16:0) transport, cytoplasm-lipid particle (y003571)
   palmitate [cytoplasm] <-> palmitate [lipid particle]
   Note: Modeling reaction required for intercellular transport, gene unknown

360. palmitate transport, cell envelope-cytoplasm (y003608)
   palmitate [cell envelope] <-> palmitate [cytoplasm]
   Note: Modeling reaction required for intercellular transport, gene unknown

361. palmitate transport, mitochondrial membrane-cytoplasm (y003678)
   palmitate [mitochondrial membrane] <-> palmitate [cytoplasm]
   Note: Modeling reaction required for intercellular transport, gene unknown

362. hexadecenoate (n-C16:1) transport (y001836)
   palmitoleate [extracellular] <-> palmitoleate [cytoplasm]
   Note: Modeling reaction required for intercellular transport, gene unknown

363. fatty acid transport (y001775)
   palmitoleate [cytoplasm] <-> palmitoleate [peroxisome]
   Note: Modeling reaction required for intercellular transport, gene unknown

364. palmitoleate transport, cytoplasm-ER membrane (y003511)
   palmitoleate [cytoplasm] <-> palmitoleate [endoplasmic reticulum membrane]
   Note: Modeling reaction required for intercellular transport, gene unknown

365. hexadecenoate (n-C16:1) transport, cytoplasm-lipid particle (y003572)
   palmitoleate [cytoplasm] <-> palmitoleate [lipid particle]
   Note: Modeling reaction required for intercellular transport, gene unknown

366. palmitoleate transport, cell envelope-cytoplasm (y003609)
   palmitoleate [cell envelope] <-> palmitoleate [cytoplasm]
   Note: Modeling reaction required for intercellular transport, gene unknown

367. hydrogen peroxide transport (y001839)
   hydrogen peroxide [cytoplasm] <-> hydrogen peroxide [nucleus]
   Note: Modeling reaction required for intercellular transport, gene unknown

368. hydroxymethylglutaryl-CoA transport (y001840)
   3-hydroxy-3-methylglutaryl-CoA [cytoplasm] <-> 3-hydroxy-3-methylglutaryl-CoA [mitochondrion]
   Note: Modeling reaction required for intercellular transport, gene unknown

369. hypoxanthine transport (y001842)
   hypoxanthine [extracellular] <-> hypoxanthine [cytoplasm]
   Note: Modeling reaction required for intercellular transport, gene unknown

370. indole-3-acetaldehyde transport (y001844)
   indol-3-ylacetaldehyde [cytoplasm] <-> indol-3-ylacetaldehyde [mitochondrion]
   Note: Modeling reaction required for intercellular transport, gene unknown

371. indole-3-acetaldehyde transport (y001845)
   indol-3-ylacetaldehyde [cytoplasm] <-> indol-3-ylacetaldehyde [extracellular]
   Note: Modeling reaction required for intercellular transport, gene unknown

372. indole-3-acetate transport (y001846)
   indole-3-acetate [cytoplasm] <-> indole-3-acetate [mitochondrion]
   Note: Modeling reaction required for intercellular transport, gene unknown

373. inosine transport (y001848)
   inosine [extracellular] -> inosine [cytoplasm]
   Note: Modeling reaction required for intercellular transport, gene unknown

374. IPC transport (y001851)
   inositol-P-ceramide A (C24) [Golgi] <-> inositol-P-ceramide A (C24) [endoplasmic reticulum]
   Note: Modeling reaction required for intercellular transport, gene unknown

375. IPC transport (y001852)
   inositol-P-ceramide B (C24) [Golgi] <-> inositol-P-ceramide B (C24) [endoplasmic reticulum]
   Note: Modeling reaction required for intercellular transport, gene unknown

376. IPC transport (y001853)
   inositol-P-ceramide B' (C24) [Golgi] <-> inositol-P-ceramide B' (C24) [endoplasmic reticulum]
   Note: Modeling reaction required for intercellular transport, gene unknown

377. IPC transport (y001854)
   inositol-P-ceramide C (C24) [Golgi] <-> inositol-P-ceramide C (C24) [endoplasmic reticulum]
   Note: Modeling reaction required for intercellular transport, gene unknown

378. IPC transport (y001855)
   inositol-P-ceramide D (C24) [Golgi] <-> inositol-P-ceramide D (C24) [endoplasmic reticulum]
   Note: Modeling reaction required for intercellular transport, gene unknown

379. IPC transport (y001856)
   inositol-P-ceramide A (C26) [Golgi] <-> inositol-P-ceramide A (C26) [endoplasmic reticulum]
   Note: Modeling reaction required for intercellular transport, gene unknown

380. IPC transport (y001857)
   inositol-P-ceramide B (C26) [Golgi] <-> inositol-P-ceramide B (C26) [endoplasmic reticulum]
   Note: Modeling reaction required for intercellular transport, gene unknown

381. IPC transport (y001858)
   inositol-P-ceramide B' (C26) [Golgi] <-> inositol-P-ceramide B' (C26) [endoplasmic reticulum]
   Note: Modeling reaction required for intercellular transport, gene unknown

382. IPC transport (y001859)
   inositol-P-ceramide C (C26) [Golgi] <-> inositol-P-ceramide C (C26) [endoplasmic reticulum]
   Note: Modeling reaction required for intercellular transport, gene unknown

383. IPC transport (y001860)
   inositol-P-ceramide D (C26) [Golgi] <-> inositol-P-ceramide D (C26) [endoplasmic reticulum]
   Note: Modeling reaction required for intercellular transport, gene unknown

384. L-alanine transport (y001874)
   L-alanine [mitochondrion] -> L-alanine [cytoplasm]
   Note: Modeling reaction required for intercellular transport, gene unknown

385. L-arabinitol transport (y001876)
   L-arabinitol [extracellular] <-> L-arabinitol [cytoplasm]
   Note: Modeling reaction required for intercellular transport, gene unknown

386. L-arabinoase transport (y001877)
   L-arabinose [extracellular] <-> L-arabinose [cytoplasm]
   Note: Modeling reaction required for intercellular transport, gene unknown

387. L-carnitine transport (y001882)
   (R)-carnitine [mitochondrion] -> (R)-carnitine [cytoplasm]
   Note: Modeling reaction required for intercellular transport, gene unknown

388. L-erythro-4-hydroxyglutamate transport (y001884)
   erythro-4-hydroxy-L-glutamic acid [cytoplasm] <-> erythro-4-hydroxy-L-glutamic acid [mitochondrion]
   Note: Modeling reaction required for intercellular transport, gene unknown

389. L-erythro-4-hydroxyglutamate transport (y001885)
   erythro-4-hydroxy-L-glutamic acid [cytoplasm] <-> erythro-4-hydroxy-L-glutamic acid [peroxisome]
   Note: Modeling reaction required for intercellular transport, gene unknown

390. L-glutamate 5-semialdehyde dehydratase (y001887)
   L-glutamic 5-semialdehyde <-> 1-pyrroline-5-carboxylate + H+ + H2O  (cytoplasm)
   Note: Identified by MENECO to produce biomass components

391. L-homoserine transport (y001895)
   L-homoserine [extracellular] <-> L-homoserine [cytoplasm]
   Note: Modeling reaction required for intercellular transport, gene unknown

392. L-isoleucine transport (y001898)
   L-isoleucine [mitochondrion] -> L-isoleucine [cytoplasm]
   Note: Modeling reaction required for intercellular transport, gene unknown

393. L-sorbitol transport (y001908)
   L-glucitol [extracellular] <-> L-glucitol [cytoplasm]
   Note: Modeling reaction required for intercellular transport, gene unknown